Curated chemical-gene interactions, Comparative Toxicogenomics Database
Organism: Homo sapiens

The compound results in increased expression of protein:
- CD38 (PMID 16329108)

Interactions in context:
- 2-(2-amino-3-methoxyphenyl)-4H-1-benzopyran-4-one inhibits the reaction [the compound results in increased expression of CD38 protein] (PMID 16329108)
- [the compound co-treated with Am 580] results in increased expression of CD38 protein (PMID 16329108)

Compound: Ro 25-6603 (MeSH C097599)
